# ZFP36 (ZFP36 zinc finger CCCH-type)

Organism: Homo sapiens
Source: CollecTRI2
Regulator class: other regulator or complex
Content: signed links from curated resources and from text mining of abstracts (ExTRI2); counts in brackets are statements of an increase or a decrease

Activated targets (1):
- ELAVL1 (ELAV like RNA binding protein 1): TRRUST; PMID 15158469

Repressed targets (6):
- HIF1A (hypoxia inducible factor 1 subunit alpha): TRRUST (1 up, 1 down); PMID 19962963
- CXCL8 (C-X-C motif chemokine ligand 8): TRRUST; PMID 21593445
- IL6 (interleukin 6): TRRUST; PMID 21656745
- IL2 (interleukin 2): TRRUST; PMID 15634918
- LATS2 (large tumor suppressor kinase 2): HTRI, TRRUST; PMID 20335167
- VEGFA (vascular endothelial growth factor A): TRRUST; PMID 21507959, 21656745

Targets with no sign in the literature, given a negative sign by the database's default rules (1):
- SERPINB2 (serpin family B member 2): TRRUST; PMID 12578825
